Pathway of necrotizing enterocolitis. In premature infants, the barrier in the gastrointestinal tract is damaged, allowing microflora to enter, activating TLR4, and causing necrotizing enterocolitis
Role of Platelet-Activating Factor in Necrotizing Enterocolitis in Pediatric Patients. Alexander Muacevic, et al. Cureus. 2025 Aug 21;17(8). PMC12449927, F2

TLR: toll-like receptor Created by the authors

Text mining of the figure suggests these Homo sapiens genes: TLR4, NOD2, TLR9
